A KEGG ortholog group

Name of this ortholog: DNA replication inhibitor toxin SocB
KEGG ortholog K28190
Symbol: socB
